ModelSEED model template for mycobacteria. Each reaction is followed by the functional roles that bring it into a model.

H2O + GTP => Formate + H+ + 7,8-Dihydroneopterin 3'-triphosphate (rxn00299; conditional)
  requires: GTP cyclohydrolase I (EC 3.5.4.16) type 1 OR GTP cyclohydrolase I (EC 3.5.4.16) type 2
H2O [inside] + ATP [inside] + Zn2+ [outside] => ADP [inside] + Phosphate [inside] + Zn2+ [inside] + H+ [inside] (rxn05150; conditional)
  requires: Zinc ABC transporter, inner membrane permease protein ZnuB AND Zinc ABC transporter, periplasmic-binding protein ZnuA AND Zinc ABC transporter, ATP-binding protein ZnuC
H+ [outside] + Riboflavin [outside] <=> H+ [inside] + Riboflavin [inside] (rxn05645; conditional)
  requires: Substrate-specific component RibU of riboflavin ECF transporter

Name of this pathway: Other